protocatechuate degradation II (ortho-cleavage pathway) in Acinetobacter baylyi ADP1
Subsystem of OptFlux repository model iAbaylyiV4, a genome-scale metabolic model of Acinetobacter baylyi ADP1. It holds 2 reactions and 2 genes.
The model file names no subsystems; reactions are grouped by the subsystem or pathway that their identifiers have in BiGG, VMH, KEGG or MetaCyc, so a group may be only a fragment of its pathway.

reaction | equation | compartment | EC | gene rule | PMID
4-CARBOXYMUCONOLACTONE-DECARBOXYLASE-RXN: 4-carboxymuconolactone decarboxylase | 2-carboxy-2,5-dihydro-5-oxofuran-2-acetate -> co2 + 3-oxoadipate-enol-lactone | cytosol | - | pcaC | -
5.5.1.2-RXN: 3-carboxy-cis,cis-muconate cycloisomerase | 2-carboxy-2,5-dihydro-5-oxofuran-2-acetate <-> 3-carboxy-cis,cis-muconate | cytosol | - | pcaB | -